Growth cone
Organism: Homo sapiens
Source: UniProt location, location

Members (66):
ABI1, ABITRAM, ADGRL1, APBB1, APP, ATCAY, AUTS2, BASP1, C9orf72, CBARP, CCDC120, CDK5, CFL1, CIB1, CPEB4, CRMP1, CYTH2, DBN1, DPYSL3, DSCAM, ELAVL4, EPS8, EXOC3, EXOC6, EXOC8, FGF13, FLNA, FMR1, FRMD7, GDPD5, GPM6A, GPRIN1, HAP1, IGF2BP1, KIF20B, KIF21A, KIF21B, KLC1, L1CAM, MAPK8IP3, MYO9A, NDRG2, NGEF, NGFR, PALLD, PSEN1, PTPRS, RUFY3, SETX, SHANK2
SHTN1, SIGMAR1, SIRT2, STMN2, STMN3, STMN4, SYAP1, TENM2, TIAM2, TOR1A, TSHZ3, TUBB3, UNC5C, USP9X, WHRN, ZPR1